Organism: Lactococcus lactis subsp. cremoris (strain MG1363)

Member: Glucose-1-phosphate adenylyltransferase, gene glgC (llmg_1874), UniProt A2RMB7, EC 2.7.7.27
  alpha-D-glucose 1-phosphate + ATP + H(+) = ADP-alpha-D-glucose + diphosphate [RHEA:12120]
  Function: Involved in the biosynthesis of ADP-glucose, a building block required for the elongation reactions to produce glycogen. Catalyzes the reaction between ATP and alpha-D-glucose 1-phosphate (G1P) to produce pyrophosphate and ADP-Glc.
  Evidence for the pathway: by sequence model

Pathway: glycogen biosynthesis (glycan biosynthesis) in Lactococcus lactis subsp. cremoris (strain MG1363).
